Curated lipid reactions of one Caenorhabditis elegans enzyme (SwissLipids):

- androst-4-ene-3,17-dione + NADPH + H(+) => testosterone + NADP(+) [RHEA:14983]
- estrone + NADPH + H(+) => 17beta-estradiol + NADP(+) [RHEA:24618]

Name of this entry: let-767 (Very-long-chain 3-oxooacyl-coA reductase let-767, Q09517), Caenorhabditis elegans.